Tetrahydrouridine
Homo sapiens, Comparative Toxicogenomics Database, MeSH D013767

Tetrahydrouridine results in decreased activity of protein:
- CDA (PMID 21804305)
